Organism: Streptococcus pneumoniae (strain ATCC BAA-255 / R6)

Member: Bifunctional protein GlmU, gene glmU (spr0891), UniProt Q8DQ18, EC 2.7.7.23, 2.3.1.157
  alpha-D-glucosamine 1-phosphate + acetyl-CoA = N-acetyl-alpha-D-glucosamine 1-phosphate + CoA + H(+) [RHEA:13725]
  N-acetyl-alpha-D-glucosamine 1-phosphate + UTP + H(+) = UDP-N-acetyl-alpha-D-glucosamine + diphosphate [RHEA:13509]
  Cofactors: Mg(2+)
  Location: Cytoplasm
  Evidence for the pathway: by sequence model

Pathway: LPS lipid A biosynthesis (bacterial outer membrane biogenesis) in Streptococcus pneumoniae (strain ATCC BAA-255 / R6).
